ROPN1L: innate immunity interactions
Curated in InnateDB. Organism: Homo sapiens.

- APP physically associates with ROPN1L (physical association). protein array, PMID 21832049